Transport, lipid particle in Yarrowia lipolytica
Subsystem of iYali, a genome-scale metabolic model of Yarrowia lipolytica. It holds 3 reactions.

reaction | equation | compartment | EC | gene rule | PMID
y103588: diglyceride transport, cytoplasm-lipid particle | diglyceride [cytoplasm] <-> diglyceride [lipid particle] | several | - | - | -
y300019: linoleoyl-CoA transport, cytoplasm-lipid particle | linoleoyl-CoA [cytoplasm] <-> linoleoyl-CoA [lipid particle] | several | - | - | -
y300028: octadecenoate (n-C18:1) transport | linoleate [cytoplasm] <-> linoleate [lipid particle] | several | - | - | -